Relations of Homo sapiens ST8SIA2 in HumanCyc, through Pathway Commons
Pathway Commons derived these pairs by rule from the database's reactions. Any PMIDs belong to those reactions, and may not test the pair.

ST8SIA2 catalyses a step that follows the step catalysed by CMAS; ST3GAL1; ST3GAL2 [PMID 8920913]; ST3GAL3 [PMID 8333853]; ST6GALNAC2; ST6GALNAC3; ST6GALNAC5; ST6GALNAC6.
ST8SIA2 catalyses a step that precedes the step catalysed by CMPK1 [PMID 11912132]; CMPK2.
ST8SIA2 controls consumption of alpha-N-acetylneuraminyl-2,3-beta-D-galactosyl-1,3-N-acetyl-D-galactosaminyl group.
ST8SIA2 controls production of beta-N-acetylneuraminyl-2,3-beta-D-galactosyl-1,3-(beta-N-acetylneuraminyl-2,6)-N-acetyl-D-galactosaminyl group.